Left, the mechanism, described by , for the proapoptotic function of TSP1 or 2
Thrombospondins Use the VLDL Receptor and a Nonapoptotic Pathway to Inhibit Cell Division in Microvascular Endothelial Cells. Anush Oganesian, et al. Mol Biol Cell. 2008 Feb;19(2):563-571. PMC2230579, F10

Left, the mechanism, described by , for the proapoptotic function of TSP1 or 2. HRGP, histidine-rich glycoprotein. Right, the coordinate and integrated interaction of TSP1 or 2 with VLDLR and VEGF-bound VEGFR, together with the activation of Src and the adapter protein, Shc, lead to an inhibition of the PI3K and MAPK pathways and consequently of cell cycle progression in ECs. The bridging of the VLDLR and the VEGFA-ligated VEGFR by TSP1 or 2 is conjectural. The mechanisms encompassed by the bracket are based on analogous pathways recently described for the activated PDGF receptor and LRP1 (see Discussion). As indicated by arrow 1, the activated VEGFR phosphorylates an NPXY sequence on the VLDLR. Arrow 2 indicates that the kinase domain of the VEGFR also activates Src, which phosphorylates the VLDLR, and Shc, which bridges the two receptors by virtue of its two docking domains, SH2 and PTB. The coordinate action of these reactions then leads, by mechanisms that have not yet been defined, to the inhibition of the PI3K/Akt (3) and MAPK (4) pathways and the consequent inhibition of cell cycle progression.

Automatic matches of the figure's words to Homo sapiens gene names (unchecked): VEGFA, CD36, VLDLR, SRC, FAS
